Pathway: urea degradation
Organism: Pseudomonas putida (strain ATCC 47054 / DSM 6125 / CFBP 8728 / NCIMB 11950 / KT2440)

Class: Nitrogen metabolism

Sub-pathway: CO(2) and NH(3) from urea (urease route)
Step 1 of 1: Urease subunit gamma, gene ureA (PP_2843), UniProt Q88J06, EC 3.5.1.5
  urea + 2 H2O + H(+) = hydrogencarbonate + 2 NH4(+) [RHEA:20557]
  Location: Cytoplasm
  Evidence for the pathway: by sequence model
Step 1 of 1: Urease subunit beta, gene ureB (PP_2844), UniProt Q88J05, EC 3.5.1.5
  urea + 2 H2O + H(+) = hydrogencarbonate + 2 NH4(+) [RHEA:20557]
  Location: Cytoplasm
  Evidence for the pathway: by sequence model
Step 1 of 1: Urease subunit alpha, gene ureC (PP_2845), UniProt Q88J04, EC 3.5.1.5
  urea + 2 H2O + H(+) = hydrogencarbonate + 2 NH4(+) [RHEA:20557]
  Cofactors: Ni cation
  Location: Cytoplasm
  Evidence for the pathway: by sequence model
